Signaling by NOTCH1 in Cancer

Organism: Homo sapiens
Source: Reactome R-HSA-2644603

Human NOTCH1 was cloned as a chromosome 9 gene, translocated to the T-cell beta receptor (TCBR) promoter on chromosome 7 in T-cell acute lymphoblastic leukemia (T-ALL) (Ellisen et al. 1991). This translocation, present in only a small percentage of T-ALL patients, results in the overexpression of a truncated NOTCH1 receptor, which lacks almost the entire extracellular domain, in T lymphocytes. Oncogenic NOTCH1 mutations were subsequently found to be present in >50% of T-ALL patients, with hotspots in the heterodimerization domain (HD domain) and PEST domain of NOTCH1 (Weng et al. 2004).
Normal NOTCH1 becomes activated by binding DLL (DLL1 or DLL4) or JAG (JAG1 or JAG2) ligands expressed on the surface of a neighboring cell, which leads to proteolytic cleavage of NOTCH1 by ADAM10/17 and gamma-secretase, and release of the NOTCH1 intracellular domain (NICD1) which regulates expression of genes that play important roles in the development of T lymphocytes (Washburn et al. 1997. Radtke et al. 1999, Maillard et al. 2004, Sambandam et al. 2005, Tan et al. 2005). Mutations in the HD domain, responsible for association of NOTCH1 extracellular and transmembrane regions after furin-mediated cleavage of NOTCH1 precursor, as well as the truncation of the NOTCH1 extracellular domain by the rare T-ALL translocation, enable constitutive production of NICD1, in the absence of ligand binding (Malecki et al. 2006, Ellisen et al. 1991).
Mutations in the NOTCH1 PEST domain interfere with FBXW7 (FBW7)-mediated ubiquitination and degradation of NICD1, resulting in prolonged half-life and increased transcriptional activity of NICD1, which promotes growth and division of T-lymphocytes (Weng et al. 2004, Thompson et al. 2007, O'Neil et al. 2007).
Mutations in the HD domain and PEST domain of NOTCH1 are frequently found in cis in T-ALL. While HD mutations alone result in up to ~10-fold increase in NOTCH1 transcriptional activity and PEST domain mutations alone result in up to ~2-fold increase in NOTCH1 transcriptional activity, in cis mutations of HD and PEST domains act synergistically, increasing NOTCH1 transcriptional activity up to ~40-fold (Weng et al. 2004).
FBXW7 (FBW7), a component of the SCF (SKP1, CUL1, and F-box protein) ubiquitin ligase complex SCF-FBW7 involved in the degradation of NOTCH1 (Oberg et al. 2001, Wu et al. 2001, Fryer et al. 2004), is subject to loss of function mutations in T-ALL (Akhoondi et al. 2007, Thompson et al. 2007, O'Neil et al. 2007) which are mutually exclusive with NOTCH1 PEST domain mutations (Thompson et al. 2007, O'Neil et al. 2007).
Although gamma-secretase inhibitors (GSIs) are successfully used in vitro to inhibit NOTCH1 signaling in T-ALL cell lines, the gamma-secretase complex has many other substrates besides NOTCH. The specificity of GSIs is therefore limited and, as they are not considered to be particularly promising drugs for the clinical treatment of T-ALL (reviewed by Purow, 2012), they have not been annotated.
For a recent review of NOTCH1 signaling in cancer, please refer to Grabher et al. 2006.
Evidence (PubMed): 1831692, 16738328, 15951813, 17646409, 11585921, 11461910, 15187027, 15472075, 9118226, 10367900, 17909001, 22399357, 15546612, 16612405, 15951812, 17646408

Part of: Diseases of signal transduction by growth factor receptors and second messengers
Sub-pathways:
- Signaling by NOTCH1 t(7;9)(NOTCH1:M1580_K2555) Translocation Mutant
- Signaling by NOTCH1 PEST Domain Mutants in Cancer
- Signaling by NOTCH1 HD Domain Mutants in Cancer
- Signaling by NOTCH1 HD+PEST Domain Mutants in Cancer
- FBXW7 Mutants and NOTCH1 in Cancer

Members (sub-pathways included) (58): ADAM10, ADAM17, APH1A, APH1B, CCNC, CDK8, CREBBP, CUL1, DLL1, DLL4, EP300, FBXW7, HDAC1, HDAC10, HDAC11, HDAC2, HDAC3, HDAC4, HDAC5, HDAC6, HDAC7, HDAC8, HDAC9, HES1, HES5, HEY1, HEY2, HEYL, JAG1, JAG2, KAT2A, KAT2B, MAML1, MAML2, MAML3, MAMLD1, MIB1, MIB2, MYC, NCOR1, NCOR2, NCSTN, NEURL1, NEURL1B, NOTCH1, PSEN1, PSEN2, PSENEN, RBPJ, RBX1, RPS27A, SKP1, SNW1, TBL1X, TBL1XR1, UBA52, UBB, UBC